A compound

## Properties
Formula: C33H24O10
Exact mass: 580.1369
Mol weight: 580.54

## Classification
Lipids > PK  Polyketides > PK12 Flavonoids > PK1204 Biflavonoids and polyflavonoids
Phytochemical compounds > Flavonoids > Complex flavonoids > Biflavonoids and polyflavonoids

This compound is Sciadopitysin.
KEGG compound C10182

## Cross-references
CAS: 521-34-6
PubChem: 12368
LIPIDMAPS: LMPK12040006
KNApSAcK: C00001098
NIKKAJI: J92.489J
